Purine metabolism pathway
Genotypic and Phenotypic Spectrum in Attenuated Variants of Lesch-Nyhan Disease. Rong Fu, et al. Mol Genet Metab. ;112(4):280-285. PMC4122630, F1

Purine metabolism pathway. Abbreviations used are: ADP, adenosine diphosphate; AMP, adenosine monophosphate; AS, adenylosuccinate; asp, aspartic acid; ATP, adenosine triphosphate; GDP, guanosine diphosphate; gln, glutamine; gly, glycine; GMP, guanosine monophosphate; Gprt, guanine phosphoribosyltransferase; GTP, guanosine triphosphate; Hprt, hypoxanthine phosphoribosyltransferase; IMP, inosine monophosphate; PRPP, phosphoribosylpyrophosphate; XMP, xanthine monophosphate. In this diagram, HGprt is shown separately at its two distinct functional sites (Hprt and Gprt).
